Folic acid synthesis protein FOL1 (FOL1, YNL256W, UniProt P53848); also called Dihydroneopterin aldolase, DHNA, FASA, FASB, 2-amino-4-hydroxy-6-hydroxymethyldihydropteridine pyrophosphokinase, 6-hydroxymethyl-7,8-dihydropterin pyrophosphokinase, PPPK, 7,8-dihydro-6-hydroxymethylpterin-pyrophosphokinase, HPPK, FASC, Dihydropteroate synthase, DHPS, Dihydropteroate pyrophosphorylase, FASD

Organism: Saccharomyces cerevisiae S288C
EC: 4.1.2.25, 2.7.6.3, 2.5.1.15
Location: Mitochondrion membrane
General function: Involved in dihydropteroate synthase activity
Specific function: Catalyzes three sequential steps of tetrahydrofolate biosynthesis

Pathways:
tetrahydrofolate biosynthesis (PW002417); Folate biosynthesis (ec00790)

Reactions:
7,8-Dihydroneopterin => Glycolaldehyde + 2-amino-6-(hydroxymethyl)-7,8-dihydropteridin-4-ol
2-amino-6-(hydroxymethyl)-7,8-dihydropteridin-4-ol + Adenosine triphosphate => Adenosine monophosphate + hydron + (2-amino-4-hydroxy-7,8-dihydropteridin-6-yl)methyl diphosphate
(2-amino-4-hydroxy-7,8-dihydropteridin-6-yl)methyl diphosphate + 4-Aminobenzoic acid => Pyrophosphate + 7,8-Dihydropteroic acid
2-amino-6-(hydroxymethyl)-7,8-dihydropteridin-4-ol + Adenosine triphosphate => Adenosine monophosphate + (2-Amino-4-hydroxy-7,8-dihydropteridin-6-yl)methyl trihydrogen diphosphate + hydron
2-amino-6-(hydroxymethyl)-7,8-dihydropteridin-4-ol + 4-Aminobenzoic acid => water + 7,8-Dihydropteroic acid
(2-Amino-4-hydroxy-7,8-dihydropteridin-6-yl)methyl trihydrogen diphosphate + 4-Aminobenzoic acid => Pyrophosphate + 7,8-Dihydropteroic acid

Metabolites:
Adenosine monophosphate; Adenosine triphosphate; 2-amino-6-(hydroxymethyl)-7,8-dihydropteridin-4-ol; Pyrophosphate; 7,8-Dihydropteroic acid; Glycolaldehyde; (2-amino-4-hydroxy-7,8-dihydropteridin-6-yl)methyl diphosphate(3-); (2-Amino-4-hydroxy-7,8-dihydropteridin-6-yl)methyl trihydrogen diphosphate; 4-Aminobenzoic acid; 7,8-Dihydroneopterin; 7,8-dihydropteroate; Dihydropterin-CH2OH; hydron; water; (2-amino-4-hydroxy-7,8-dihydropteridin-6-yl)methyl diphosphate

Gene Ontology:
Function: 2-amino-4-hydroxy-6-hydroxymethyldihydropteridine diphosphokinase activity; aldehyde-lyase activity; dihydroneopterin aldolase activity; catalytic activity; dihydropteroate synthase activity; transferase activity; transferase activity, transferring phosphorus-containing groups; lyase activity; carbon-carbon lyase activity; transferase activity, transferring alkyl or aryl (other than methyl) groups; diphosphotransferase activity
Process: pteridine and derivative metabolic process; metabolic process; tetrahydrofolate biosynthetic process; cellular metabolic process; cellular aromatic compound metabolic process; folic acid and derivative metabolic process; folic acid and derivative biosynthetic process

References:
PMID 9234673, PMID 9169873, PMID 15905473, PMID 12748633, PMID 14562106, PMID 14576278, PMID 15169867, PMID 18086883, PMID 18407956, PMID 15826662